A human gene variant entry

## Variations
* mutations; OmimVar: 605712

## Networks
* Cornified envelope formation (nt06545)

## Diseases
* Amyotrophic lateral sclerosis (ALS) (H00058)
* Hereditary sensory and autonomic neuropathy (H00265)

Name of this variant: SPTLC1 mutation
KEGG variant 10558v1, Homo sapiens
Type: Gain of function
Gene: SPTLC1  serine palmitoyltransferase 1 isoform a

## References
* Dawkins JL et al. Mutations in SPTLC1, encoding serine palmitoyltransferase, long chain base subunit-1, cause hereditary sensory neuropathy type I. Nat Genet 27:309-12 (2001) doi:10.1038/85879
* Mohassel P et al. Childhood amyotrophic lateral sclerosis caused by excess sphingolipid synthesis. Nat Med 27:1197-1204 (2021) doi:10.1038/s41591-021-01346-1
